MNXR197614: reaction in the MetaNetX namespace

Reaction: 3,5,7,9,11,13,15,17,19-nonaoxoicosanoate + 4 H(+) + O2 + 3 NADPH = CO2 + UWM6 + 3 NADP(+) + 5 H2O
Mass and charge balanced.
Compounds:
- 3,5,7,9,11,13,15,17,19-nonaoxoicosanoate (MNXM1372637; seedM:cpd23657), C20H21O11, charge -1, SMILES CC(O)=CC(=O)CC(=O)CC(=O)CC(=O)CC(=O)CC(=O)CC(=O)CC(=O)CC(=O)[O-]
- H(+) (MNXM1; mnx:PROTON), H, charge 1, SMILES [H+]
- O2 (MNXM735438; chebi:15379), O2, charge 0, SMILES O=O
- NADPH (MNXM738702; chebi:57783), C21H26N7O17P3, charge -4, SMILES NC(=O)C1=CN([C@@H]2O[C@H](COP(=O)([O-])OP(=O)([O-])OC[C@H]3O[C@@H](N4C=NC5=C4N=CN=C5N)[C@H](OP(=O)([O-])[O-])[C@@H]3O)[C@@H](O)[C@H]2O)C=CC1
- CO2 (MNXM13; chebi:16526), CO2, charge 0, SMILES O=C=O
- UWM6 (MNXM5330; metacycM:CPD-12949), C19H18O6, charge 0, SMILES C[C@]1(O)CC(=O)[C@@H]2C3=CC4=CC=CC(O)=C4C(O)=C3C(=O)C[C@]2(O)C1
- NADP(+) (MNXM5; chebi:58349), C21H25N7O17P3, charge -3, SMILES NC(=O)C1=CC=C[N+]([C@@H]2O[C@H](COP(=O)([O-])OP(=O)([O-])OC[C@H]3O[C@@H](N4C=NC5=C4N=CN=C5N)[C@H](OP(=O)([O-])[O-])[C@@H]3O)[C@@H](O)[C@H]2O)=C1
- H2O (WATER; mnx:WATER), H2O, charge 0, SMILES [H]O[H]

The same reaction in each source database:
- ModelSEED rxn42765: 3 NADPH + O2 + 4 H+ + 3,5,7,9,11,13,15,17,19-nonaoxoicosanoate = 5 H2O + 3 NADP + CO2 + UWM6
